Thiamine diphosphate biosynthesis in Roseiflexus castenholzii (strain DSM 13941 / HLO8)

Class: Cofactor biosynthesis

Sub-pathway: 4-methyl-5-(2-phosphoethyl)-thiazole from 5-(2-hydroxyethyl)-4-methylthiazole
Step 1 of 1: Hydroxyethylthiazole kinase, gene thiM (Rcas_4122), UniProt A7NRF8, EC 2.7.1.50
  5-(2-hydroxyethyl)-4-methylthiazole + ATP = 4-methyl-5-(2-phosphooxyethyl)-thiazole + ADP + H(+) [RHEA:24212]
  Cofactors: Mg(2+)
  Function: Catalyzes the phosphorylation of the hydroxyl group of 4-methyl-5-beta-hydroxyethylthiazole (THZ).
  Evidence for the pathway: by sequence model

Sub-pathway: thiamine phosphate from 4-amino-2-methyl-5-diphosphomethylpyrimidine and 4-methyl-5-(2-phosphoethyl)-thiazole
Step 1 of 1: Thiamine-phosphate synthase, gene thiE (Rcas_4121), UniProt A7NRF7, EC 2.5.1.3
  2-[(2R,5Z)-2-carboxy-4-methylthiazol-5(2H)-ylidene]ethyl phosphate + 4-amino-2-methyl-5-(diphosphooxymethyl)pyrimidine + 2 H(+) = thiamine phosphate + CO2 + diphosphate [RHEA:47844]
  2-(2-carboxy-4-methylthiazol-5-yl)ethyl phosphate + 4-amino-2-methyl-5-(diphosphooxymethyl)pyrimidine + 2 H(+) = thiamine phosphate + CO2 + diphosphate [RHEA:47848]
  4-methyl-5-(2-phosphooxyethyl)-thiazole + 4-amino-2-methyl-5-(diphosphooxymethyl)pyrimidine + H(+) = thiamine phosphate + diphosphate [RHEA:22328]
  Cofactors: Mg(2+)
  Function: Condenses 4-methyl-5-(beta-hydroxyethyl)thiazole monophosphate (THZ-P) and 2-methyl-4-amino-5-hydroxymethyl pyrimidine pyrophosphate (HMP-PP) to form thiamine monophosphate (TMP).
  Evidence for the pathway: by sequence model
